gallate decarboxylase subunit C
KEGG ortholog K22958
Symbol: lpdC
EC: 4.1.1.59

[Reactions catalysed]
* Gallate <=> 1,2,3-Trihydroxybenzene + CO2 (R03247)

[Pathways]
* Aminobenzoate degradation (map00627)
* Microbial metabolism in diverse environments (map01120)

[Functional classification]
* Enzymes > 4. Lyases > 4.1  Carbon-carbon lyases > 4.1.1  Carboxy-lyases > 4.1.1.59  gallate decarboxylase

[Cross-references]
* COG: COG0043
* GO: 0018798

[References]
* Jimenez N et al. Uncovering the Lactobacillus plantarum WCFS1 gallate decarboxylase involved in tannin degradation. Appl Environ Microbiol 79:4253-63 (2013) PMID:23645198
